MNXR200187: tetraether lipid synthase

Reaction: 4 5'-deoxyadenosine + an isocaldarchaeol-0 phospholipid + 4 L-methionine + 2 Acceptor = 4 S-adenosyl-L-methionine + 2 a 2,3-bis-O-phytanyl-sn-glycerol 1-phospholipid + 2 a reduced two electron carrier
Not balanced or not checked.
Compounds:
- 5'-deoxyadenosine (MNXM1103313; chebi:17319), C10H13N5O3, charge 0, SMILES C[C@H]1O[C@@H](N2C=NC3=C2N=CN=C3N)[C@H](O)[C@@H]1O
- an isocaldarchaeol-0 phospholipid (MNXM1562931; metacycM:Isocaldarchaeol-0-phospholipids), C86H170O12P2*2, charge -2, SMILES [*]OP(=O)([O-])OCC1COCCC(C)CCCC(C)CCCC(C)CCCC(C)CCC(C)CCCC(C)CCCC(C)CCCC(C)CCOCC(COP(=O)([O-])O[*])OCCC(C)CCCC(C)CCCC(C)CCCC(C)CCC(C)CCCC(C)CCCC(C)CCCC(C)CCO1
- L-methionine (MNXM738804; chebi:57844), C5H11NO2S, charge 0, SMILES CSCC[C@H]([NH3+])C(=O)[O-]
- Acceptor (MNXM8975; keggC:C00028)
- S-adenosyl-L-methionine (MNXM1363767; chebi:59789), C15H23N6O5S, charge 1, SMILES C[S+](CC[C@H]([NH3+])C(=O)[O-])C[C@H]1O[C@@H](N2C=NC3=C2N=CN=C3N)[C@H](O)[C@@H]1O
- a 2,3-bis-O-phytanyl-sn-glycerol 1-phospholipid (MNXM148708; chebi:138139), C43H87O6P*, charge -1, SMILES [*]OP(=O)([O-])OC[C@H](COCC[C@H](C)CCC[C@H](C)CCC[C@H](C)CCCC(C)C)OCC[C@H](C)CCC[C@H](C)CCC[C@H](C)CCCC(C)C
- a reduced two electron carrier (MNXM36; metacycM:Donor-H2), H4*, charge 0, SMILES [H][*]([H])([H])[H]
EC numbers: 1.21.98.5 (tetraether lipid synthase)

The same reaction in each source database:
- MetaCyc RXN-23649: 2 a C20,20 archaeol phospholipid + 4 S-adenosyl-L-methionine + 2 a reduced two electron carrier => an isocaldarchaeol-0 phospholipid + 4 L-methionine + 4 5'-deoxyadenosine + 4 H+ + 2 an oxidized electron carrier
